RTN2: pathway-derived functional interactions
Reactome functional interaction network. Organism: Homo sapiens.

- RTN2 is acted on by [expression control] CTCF, JUND, TCF12.